One subsystem of OptFlux repository model iVS941, a genome-scale metabolic model of Methanosarcina acetivorans C2A: 11 reactions and 15 genes.
The model file names no subsystems; reactions are grouped by the subsystem or pathway that their identifiers have in BiGG, VMH, KEGG or MetaCyc, so a group may be only a fragment of its pathway.

1. glucosamine 1 phosphate N acetyltransferase, EC 2.3.1.157, 2.3.1.4
   Acetyl CoA + D Glucosamine 1 phosphate -> N Acetyl D glucosamine 1 phosphate + CoA + H  (cytosol)
   Genes: glmU or glmU or MA_RS16430

2. UDP N acetylglucosamine diphosphorylase, EC 2.7.7.23
   N Acetyl D glucosamine 1 phosphate + H + UTP -> Diphosphate + UDP N acetyl D glucosamine  (cytosol)
   Genes: glmU or glmU or MA_RS16430

3. glucose 1 phosphate thymidylyltransferase, EC 2.7.7.24
   dTTP + D Glucose 1 phosphate + H -> dTDPglucose + Diphosphate  (cytosol)
   Genes: MA_RS11325 or MA_RS19670

4. dTDPglucose 4 6 dehydratase, EC 4.2.1.46
   dTDPglucose -> dTDP 4 dehydro 6 deoxy D glucose + H2O  (cytosol)
   Genes: MA_RS06165 or rfbB or rfbB or MA_RS23310

5. dTDP 4 dehydrorhamnose 3 5 epimerase, EC 5.1.3.13
   dTDP 4 dehydro 6 deoxy D glucose -> dTDP 4 dehydro 6 deoxy L mannose  (cytosol)
   Genes: MA_RS09955 or rfbC

6. dTDP 4 dehydrorhamnose reductase, EC 1.1.1.133
   dTDP 4 dehydro 6 deoxy L mannose + H + Nicotinamide adenine dinucleotide phosphate reduced -> dTDP L rhamnose + NADP+  (cytosol)
   Genes: rfbD

7. UTP glucose 1 phosphate uridylyltransferase irreversible, EC 2.7.7.64, 2.7.7.9
   D Glucose 1 phosphate + H + UTP -> Diphosphate + UDPglucose  (cytosol)
   Genes: galU

8. glutamine fructose 6 phosphate transaminase, EC 2.6.1.16
   D Fructose 6 phosphate + L Glutamine -> D Glucosamine 6 phosphate + L Glutamate  (cytosol)
   Genes: glmS

9. phosphoglucosamine mutase, EC 5.4.2.10
   D Glucosamine 1 phosphate <-> D Glucosamine 6 phosphate  (cytosol)
   Genes: glmM or glmM or glmM

10. GDP D mannose dehydratase, EC 4.2.1.47
   GDP D mannose -> GDP 4 dehydro 6 deoxy D mannose + H2O  (cytosol)
   Genes: gmd or gmd

11. myo inositol 1 phosphatase, EC 3.1.3.25
   H2O + 1D myo Inositol 1 phosphate -> myo Inositol + Phosphate  (cytosol)
   Genes: MA_RS17455

Genes: glmU, MA_RS16430, MA_RS11325, MA_RS19670, galU, glmS, gmd, MA_RS17455, glmM, MA_RS09955, rfbC, rfbD, MA_RS06165, rfbB, MA_RS23310

Subsystem: Cell Envelope Biosynthesis